Pathway: L-arginine degradation via ADI pathway
Organism: Neisseria meningitidis

Class: Amino-acid degradation

Sub-pathway: carbamoyl phosphate from L-arginine
Step 2 of 2: Ornithine carbamoyltransferase, gene argF, UniProt Q01325, EC 2.1.3.3
  carbamoyl phosphate + L-ornithine = L-citrulline + phosphate + H(+) [RHEA:19513]
  Location: Cytoplasm
